A biosynthetic gene cluster
Organism: Lactiplantibacillus plantarum (NCBI taxon 1590)
Biosynthetic class: ribosomal, RiPP
Locus: KU896918.1, positions 1-11905. Evidence linking the locus to the compound: Gene expression correlated with compound production
Annotation: completeness unknown, quality questionable.

Genes, in cluster order
- asmH (AOF43519.1; 118 aa, - strand): AsmH
- asmA (AOF43520.1; 428 aa, + strand): AsmA. predicted role: biosynthetic, additional; domains Glycos_transf_2
- asmB (AOF43521.1; 702 aa, + strand): AsmB. predicted role: transport; domains Peptidase_C39
- asmC (AOF43522.1; 139 aa, + strand): AsmC
- asmD (AOF43523.1; 177 aa, + strand): AsmD
- asmE (AOF43524.1; 259 aa, + strand): AsmE
- asmF (AOF43525.1; 64 aa, + strand): AsmF. predicted role: biosynthetic; domains glycocin
- AOF43526.1 (121 aa, + strand): hypothetical protein
- mob (AOF43527.1; 105 aa, + strand): putative mobilization protein
- mobA (AOF43528.1; 443 aa, + strand): relaxase superfamily protein
- mobB (AOF43529.1; 144 aa, + strand): putative mobilization protein
- AOF43530.1 (146 aa, + strand): hypothetical protein
- repB (AOF43531.1; 259 aa, + strand): Rep3 superfamily initiator replication protein

References: PMID 31829452, doi:10.1002/1873-3468.13708

This cluster makes ASM1 (MIBiG BGC0002586).

Compounds
- ASM1